KIR2DL5A (Homo sapiens): relations recorded in Comparative Toxicogenomics Database

KIR2DL5A is affected by 3,3',4,4',5-pentachlorobiphenyl [PMID 23146750]; Arsenic [PMID 18414638].